Organism: Homo sapiens
Location: Multi-pass membrane protein; Sarcoplasmic reticulum membrane; Nucleus membrane
General function: Involved in cation channel activity
Specific function: Monovalent cation channel required for maintenance of rapid intracellular calcium release. May act as a potassium counter-ion channel that functions in synchronization with calcium release from intracellular stores
Domains: DUF714 (PF05197)

Associated metabolites:
Calcium

Gene Ontology:
Component: cell part; membrane
Function: cation channel activity; ion channel activity; ion transmembrane transporter activity; substrate-specific transmembrane transporter activity; transmembrane transporter activity; transporter activity
Process: establishment of localization; transport; ion transport; cation transport; monovalent inorganic cation transport

References:
PMID 14702039, PMID 15489334, PMID 17611541

Protein: Trimeric intracellular cation channel type A (gene TMEM38A, UniProt Q9H6F2, HMDBP08055, locus 19p13.11); also called TRIC-A, TRICA, Transmembrane protein 38A